Pathway: dimethylallyl diphosphate biosynthesis
Organism: Campylobacter jejuni (strain RM1221)

Class: Isoprenoid biosynthesis

Sub-pathway: dimethylallyl diphosphate from (2E)-4-hydroxy-3-methylbutenyl diphosphate
Step 1 of 1: 4-hydroxy-3-methylbut-2-enyl diphosphate reductase, gene ispH (CJE0973), UniProt Q5HUR4, EC 1.17.7.4
  isopentenyl diphosphate + 2 oxidized [2Fe-2S]-[ferredoxin] + H2O = (2E)-4-hydroxy-3-methylbut-2-enyl diphosphate + 2 reduced [2Fe-2S]-[ferredoxin] + 2 H(+) [RHEA:24488]
  dimethylallyl diphosphate + 2 oxidized [2Fe-2S]-[ferredoxin] + H2O = (2E)-4-hydroxy-3-methylbut-2-enyl diphosphate + 2 reduced [2Fe-2S]-[ferredoxin] + 2 H(+) [RHEA:24825]
  Cofactors: [4Fe-4S] cluster
  Evidence for the pathway: by sequence model
